DMRTC2 (Homo sapiens): relations recorded in Comparative Toxicogenomics Database

DMRTC2 is affected by Resveratrol [PMID 23557933]; bisphenol A [PMID 31601247]; fulvestrant [PMID 31601247].